dopamine + beta-alanine + ATP = beta-alanyl-dopamine + AMP + diphosphate + H(+)
Rhea reaction RHEA:73359

Left side:
- dopamine [dopaminium(1+)]: CHEBI:59905; formula C8H12NO2, charge 1; SMILES [NH3+]CCc1ccc(O)c(O)c1
- beta-alanine [β-alanine zwitterion]: CHEBI:57966; formula C3H7NO2, charge 0; SMILES [NH3+]CCC(=O)[O-]
- ATP [ATP(4−)]: CHEBI:30616; formula C10H12N5O13P3, charge -4; SMILES Nc1ncnc2c1ncn2[C@@H]1O[C@H](COP(=O)([O-])OP(=O)([O-])OP(=O)([O-])[O-])[C@@H](O)[C@H]1O
Right side:
- beta-alanyl-dopamine [N‐β‐alanyldopamine(1+)]: CHEBI:192799; formula C11H17N2O3, charge 1; SMILES [NH3+]CCC(=O)NCCc1ccc(O)c(O)c1
- AMP [adenosine 5'-monophosphate(2−)]: CHEBI:456215; formula C10H12N5O7P, charge -2; SMILES Nc1ncnc2c1ncn2[C@@H]1O[C@H](COP(=O)([O-])[O-])[C@@H](O)[C@H]1O
- diphosphate [diphosphate(3−)]: CHEBI:33019; formula HO7P2, charge -3; SMILES O=P([O-])([O-])OP(=O)([O-])O
- H(+) [hydron]: CHEBI:15378; formula H, charge 1; SMILES [H+]
Reaction SMILES (left to right): [NH3+]CCC1=CC=C(O)C(O)=C1.[NH3+]CCC(=O)[O-].NC1=NC=NC2=C1N=CN2[C@@H]1O[C@H](COP(=O)([O-])OP(=O)([O-])OP(=O)([O-])[O-])[C@@H](O)[C@H]1O>>[NH3+]CCC(=O)NCCC1=CC(O)=C(O)C=C1.NC1=NC=NC2=C1N=CN2[C@@H]1O[C@H](COP(=O)([O-])[O-])[C@@H](O)[C@H]1O.O=P([O-])([O-])OP(=O)([O-])O.[H+]
Status: approved, chemically balanced.
Gene Ontology function: GO:0003833 beta-alanyl amine synthase activity
Comment: Multi-step reaction: RHEA:73339 + RHEA:73343 + RHEA:73363

Enzymes curated in Swiss-Prot (1 proteins, 1 organisms):
- Drosophila melanogaster (Fruit fly): e, Beta-alanyl-bioamine nonribosomal peptide synthetase ebony (Q9VDC6; experimental; PMID:19715698, PMID:30705105)

Literature: PMID:30705105, PMID:12900414
